Selenocysteinyl-tRNA(Sec) biosynthesis in Bacillus thuringiensis (strain Al Hakam)

Class: Aminoacyl-tRNA biosynthesis

Sub-pathway: L-seryl-tRNA(Sec) from L-serine and tRNA(Sec)
Step 1 of 1: Serine--tRNA ligase, gene serS (BALH_0013), UniProt A0R891, EC 6.1.1.11
  tRNA(Ser) + L-serine + ATP = L-seryl-tRNA(Ser) + AMP + diphosphate + H(+) [RHEA:12292]
  tRNA(Sec) + L-serine + ATP = L-seryl-tRNA(Sec) + AMP + diphosphate + H(+) [RHEA:42580]
  Location: Cytoplasm
  Function: Catalyzes the attachment of serine to tRNA(Ser). Is also able to aminoacylate tRNA(Sec) with serine, to form the misacylated tRNA L-seryl-tRNA(Sec), which will be further converted into selenocysteinyl-tRNA(Sec).
  Evidence for the pathway: by sequence model
